Organism: Aeromonas salmonicida (strain A449)

Sub-pathway: glycine from L-serine
Step 1 of 1: Serine hydroxymethyltransferase, gene glyA (ASA_0975), UniProt A4SJN4, EC 2.1.2.1
  (6R)-5,10-methylene-5,6,7,8-tetrahydrofolate + glycine + H2O = (6S)-5,6,7,8-tetrahydrofolate + L-serine [RHEA:15481]
  Cofactors: pyridoxal 5'-phosphate
  Location: Cytoplasm
  Function: Catalyzes the reversible interconversion of serine and glycine with tetrahydrofolate (THF) serving as the one-carbon carrier. This reaction serves as the major source of one-carbon groups required for the biosynthesis of purines, thymidylate, methionine, and other important biomolecules. Also exhibits THF-independent aldolase activity toward beta-hydroxyamino acids, producing glycine and aldehydes, via a retro-aldol mechanism.
  Evidence for the pathway: by sequence model

Pathway: glycine biosynthesis (amino-acid biosynthesis) in Aeromonas salmonicida (strain A449).
